Protoporphyrin-IX biosynthesis in Buchnera aphidicola subsp. Acyrthosiphon pisum (strain Tuc7)

Class: Porphyrin-containing compound metabolism

Sub-pathway: coproporphyrinogen-III from 5-aminolevulinate
Step 2 of 4: Porphobilinogen deaminase, gene hemC (BUAPTUC7_585), UniProt B8D8B0, EC 2.5.1.61
  4 porphobilinogen + H2O = hydroxymethylbilane + 4 NH4(+) [RHEA:13185]
  Cofactors: dipyrromethane
  Evidence for the pathway: by sequence model
